ABCF1 as a Multifunctional Regulator of Innate Immunity and Antiviral Defense
Insights into noncanonical and diversified functions of ABCF1: from health to disease. Junyi Duan, et al. J Mol Biol. 2025 Sep 01;437(17). PMC12233016, F5

Schematic representation of ABCF1’s diverse roles in innate immune sensing, cytokine production, and transcription of virus genome, and viral RNA degradation. A. ABCF1 participates in cytosolic DNA sensing by directly binding dsDNA or by regulating HMGB2 [140], IFI16/IFI204 [147], and potentially the cGAS-STING pathway to activate TBK1-IRF3 and NF-κB, leading to the production of interferons and pro-inflammatory cytokines. B. In HBV-infected hepatocytes, ABCF1 binds cccDNA through its LCD and undergoes phase separation. ABCF1-cccDNA condensate formation [147] impairs viral replication by inhibiting transcriptional complex assembly on cccDNA and enhancing immune recognition. C. In response to dsRNA, ABCF1 binds 2–5An through its NBDs [158], and may modulate the degradation of viral and host RNAs by RNase L. Note: The “NBD” depicted in the figure represents the two NBDs in ABCF1 protein

Text mining of the figure suggests these Homo sapiens genes: ABCF1, CGAS, HMGB2, IFI16, IRF3, TBP, RNASEL
